A drug

Properties:
Formula: C10H21NO4
Exact mass: 219.1471
Mol weight: 219.28

Efficacy:
Lysosomal storage disease treatment, Glucosylceramide synthase inhibitor

Diseases:
Type 1 Gaucher disease
Pompe disease

Targets:
UGCG

Pathways of the targets:
Sphingolipid metabolism (hsa00600)

Networks:
Sphingolipid degradation (nt06014)

Name of this drug: Miglustat (JAN/USAN/INN)
KEGG drug D05032
Also called: Brazaves (TN); Zavesca (TN); Opfolda (TN)

Classification:
Anatomical Therapeutic Chemical (ATC) classification > A ALIMENTARY TRACT AND METABOLISM > A16 OTHER ALIMENTARY TRACT AND METABOLISM PRODUCTS > A16A OTHER ALIMENTARY TRACT AND METABOLISM PRODUCTS > A16AX Various alimentary tract and metabolism products > A16AX06 Miglustat
USP drug classification > Genetic, Enzyme, or Protein Disorder: Replacement, Modifiers, Treatment > Miglustat
Therapeutic category of drugs in Japan > 3  Agents affecting metabolism > 39  Other agents affecting metabolism > 399  Miscellaneous > 3999  Others
Target-based classification of drugs > Enzymes > Transferases (EC2) > Hexosyltransferases > UGCG
New drug approvals in the USA [br08319.html] > New molecular entities and new therapeutic biological products
New drug approvals in Europe [br08329.html] > European public assessment reports (EPAR) authorised medicine
New drug approvals in Japan [br08318.html] > Drugs with new active ingredients
New drug approvals in the USA, Europe and Japan [br08328.html] > Approval dates by FDA, EMA and PMDA
Pharmacogenomic biomarkers [br08341.html] > Germline mutations in genetic disorder treatments

Comment:
Therapeutic category: 3999
ATC code: A16AX06
Product: D05032<JP/US>

Cross-references:
CAS: 72599-27-0
PubChem: 47206759
ChEBI: 50381
PDB-CCD: NBV[PDBj]
LigandBox: D05032
NIKKAJI: J258.518I
